# AT4G40080, putative clathrin assembly protein (Arabidopsis thaliana)

Lipid-related gene in the LIPID MAPS Proteome Database (LMP011186). Gene ID 830171. UniProt Q8L936.

Synonyms: T5J17.250; T5J17_250
Similarity: Contains ENTH (epsin N-terminal homology) domain.
GO function: phospholipid binding (IEA)
Domains: AP180 N-terminal homology (ANTH) domain; ENTH_VHS; Epsin-like_N